Moore2023 - Gloeocapsopsis dulcis model  (BioModels MODEL2303050001): Inositol phosphate metabolism
Organism: Gloeocapsopsis dulcis
5 reactions.
The model assigns no subsystems; reactions are grouped by the KEGG pathway of their KEGG reaction, so a group may be only a fragment of its pathway.

1. D-glyceraldehyde-3-phosphate aldose-ketose-isomerase, EC 5.3.1.1
   Glyceraldehyde3-phosphate <=> Glycerone-phosphate  (cytosol)
   Rhea 18588; KEGG R01015; MetaNetX MNXR104918

2. 1D-myo-Inositol 3-phosphate phosphohydrolase, EC 3.1.3.25
   H2O + Inositol 3-phosphate => Phosphate + L-Inositol  (cytosol)
   Rhea 30740, 30742; KEGG R01187; MetaNetX MNXR101574

3. 1D-myo-Inositol 1-phosphate phosphohydrolase, EC 3.1.3.25
   H2O + Inositol 1-phosphate => Phosphate + L-Inositol  (cytosol)
   Rhea 27673, 27671; KEGG R01185; MetaNetX MNXR101570

4. 1D-myo-Inositol 4-phosphate phosphohydrolase, EC 3.1.3.25
   H2O + Inositol 4-phosphate => Phosphate + L-Inositol  (cytosol)
   Rhea 30736, 30738; KEGG R01186; MetaNetX MNXR101579

5. 2,4,6/3,5-Pentahydroxycyclohexanone hydro-lyase, EC 4.2.1.44
   2-Inosose => H2O + DKDI  (cytosol)
   Rhea 14068, 14066; KEGG R02782; MetaNetX MNXR137940